Organism: Mus musculus

Ligands in cell-cell communication lists:
A7VMS6: listed by OmniPath ligrecextra; PMID 7876141, 35271311, 29568061, 17467700
H2-D1 (H-2 class I histocompatibility antigen, D-B alpha chain): listed by OmniPath ligrecextra; PMID 7876141, 35271311, 29568061, 17467700
H2-Q10 (H-2 class I histocompatibility antigen, Q10 alpha chain): listed by OmniPath ligrecextra; PMID 7876141, 35271311, 29568061, 17467700
H2-Q7 (H-2 class I histocompatibility antigen, Q7 alpha chain): listed by OmniPath ligrecextra; PMID 7876141, 35271311, 29568061, 17467700

Receptor: Canx
Protein name: Calnexin